TRIM15: pathway-derived functional interactions
Reactome functional interaction network. Organism: Homo sapiens.

TRIM15 is acted on by [expression control] GATA1, HNF4A.